Diagrammatic representation of the top three canonical signaling pathways, proposed by the Ingenuity Pathways Analysis program, associated with differentially expressed genes in the microarray dataset
Microarray Analysis of XOPS-mCFP Zebrafish Retina Identifies Genes Associated with Rod Photoreceptor Degeneration and Regeneration. Ann C. Morris, et al. Invest Ophthalmol Vis Sci. 2011 Apr;52(5):2255-2266. PMC3080176, F2

Diagrammatic representation of the top three canonical signaling pathways, proposed by the Ingenuity Pathways Analysis program, associated with differentially expressed genes in the microarray dataset. (A) The ataxia-telangiectasia mutated (ATM) signaling pathway. (B) The mitotic roles of the polo-like kinase (PLK). C) The rod phototransduction pathway. Genes that displayed an increase in expression in XOPS-mCFP retinas compared to wild-type are shaded in red; genes that displayed a decrease in expression are shaded in green. The hatched shading for ATM (A) and rhodopsin (C) indicates their manual annotation in the pathways. A legend describing the symbols used in each pathway is shown in the upper right portion of the figure.

Possible Homo sapiens genes, matched automatically to the figure's text: ATM, POLE, TTN
